Reaction: Choline + O-1-Alk-1-enyl-2-acyl-sn-glycero-3-phosphoethanolamine <-> Ethanolamine + Plasmenylcholine (SABIO-RK)
Pathways: Ether lipid metabolism
KEGG Reaction: R07386